Olfr170 (MGI:MGI:3030004)
Organism: Mus musculus
Type: Gene Ontology causal activity model

Annotated activities:
- Or2aj5 acts causally upstream of or within G protein-coupled receptor signaling pathway [PMID 14611657]
- Or2aj5 acts causally upstream of or within sensory perception of smell [PMID 14611657]
- Or2aj5 has olfactory receptor activity [PMID 14611657]
Other statements:
- Or2aj5 (located in membrane) [PMID 14611657]